The proposed catechin biosynthetic pathway in Camellia sinensis
Accumulation of catechins and expression of catechin synthetic genes in Camellia sinensis at different developmental stages. Li-Qun Zhang, et al. Bot Stud. 2016 Dec;57:31. PMC5430556, F1

The proposed catechin biosynthetic pathway in Camellia sinensis. CHS chalcone synthase (EC 2.3.1.74); CHI chalcone isomerase (EC 5.5.1.6); F3H flavanone 3-hydroxylase (EC 1.14.11.9); F3′5′H flavonoid 3′,5′-hydroxylase (EC 1.14.13.88); F3′H flavonoid 3′-hydroxylase (EC 1.14.13.21); FLS flavonol synthase (EC 1.14.11.23); DFR dihydroflavanol 4-reductase (EC 1.1.1.219); ANS anthocyanidin synthase (EC 1.14.11.19); ANR anthocyanidin reductase (EC 1.3.1.77); LAR leucocyanidin reductase (EC 1.17.1.3); FGS flavan-3-ol gallate synthase (EC number not assigned)
